Ortholog: arabinokinase / fucokinase / arabinose-1-phosphate guanylyltransferase / fucose-1-phosphate guanylyltransferase
KEGG ortholog K25315
Symbol: AFKP80
EC: 2.7.1.-, 2.7.7.-, 2.7.1.52, 2.7.7.30

Reactions catalysed:
* GTP + L-Fucose 1-phosphate <=> Diphosphate + GDP-L-fucose (R01951)
* ATP + L-Fucose <=> ADP + L-Fucose 1-phosphate (R03161)
* ATP + D-Arabinose <=> ADP + alpha-D-Arabinopyranose 1-phosphate (R12824)
* GTP + alpha-D-Arabinopyranose 1-phosphate <=> Diphosphate + GDP-D-arabinopyranose (R12825)
* ATP + beta-L-Fucopyranose <=> ADP + L-Fucose 1-phosphate (R13637)

Pathways:
* Amino sugar and nucleotide sugar metabolism (map00520)
* Metabolic pathways (map01100)
* Biosynthesis of nucleotide sugars (map01250)

Modules:
* GDP-L-Fuc biosynthesis, L-Fuc => GDP-L-Fuc (M01001)

Functional classification:
* Enzymes > 2. Transferases > 2.7  Transferring phosphorus-containing groups > 2.7.1  Phosphotransferases with an alcohol group as acceptor > 2.7.1.52  fucokinase
* Enzymes > 2. Transferases > 2.7  Transferring phosphorus-containing groups > 2.7.7  Nucleotidyltransferases > 2.7.7.30  fucose-1-phosphate guanylyltransferase

Cross-references:
* GO: 0050201 0047341

References:
* Guo H et al. Genetic metabolic complementation establishes a requirement for GDP-fucose in Leishmania. J Biol Chem 292:10696-10708 (2017) doi:10.1074/jbc.M117.778480
